Menaquinone biosynthesis in Clavibacter sepedonicus (Clavibacter michiganensis subsp. sepedonicus)

Class: Quinol/quinone metabolism

Member: 2-succinyl-5-enolpyruvyl-6-hydroxy-3-cyclohexene-1-carboxylate synthase, gene menD (CMS3017), UniProt B0RCZ5, EC 2.2.1.9
  isochorismate + 2-oxoglutarate + H(+) = 5-enolpyruvoyl-6-hydroxy-2-succinyl-cyclohex-3-ene-1-carboxylate + CO2 [RHEA:25593]
  Cofactors: Mg(2+), Mn(2+), thiamine diphosphate
  Function: Catalyzes the thiamine diphosphate-dependent decarboxylation of 2-oxoglutarate and the subsequent addition of the resulting succinic semialdehyde-thiamine pyrophosphate anion to isochorismate to yield 2-succinyl-5-enolpyruvyl-6-hydroxy-3-cyclohexene-1-carboxylate (SEPHCHC).
  Evidence for the pathway: by sequence model

Sub-pathway: menaquinol from 1,4-dihydroxy-2-naphthoate
Step 2 of 2: Demethylmenaquinone methyltransferase, gene menG (CMS3012), UniProt B0RCZ0, EC 2.1.1.163
  a 2-demethylmenaquinol + S-adenosyl-L-methionine = a menaquinol + S-adenosyl-L-homocysteine + H(+) [RHEA:42640]
  Evidence for the pathway: by sequence model
